3-anisidine
Homo sapiens, Comparative Toxicogenomics Database, MeSH C004521

Interactions in context:
- [MPO protein co-treated with Hydrogen Peroxide co-treated with 5,5-dimethyl-1-pyrroline-1-oxide] results in increased metabolism of 3-anisidine (PMID 20199096)
- [[MPO protein co-treated with Hydrogen Peroxide co-treated with 5,5-dimethyl-1-pyrroline-1-oxide] results in increased metabolism of 3-anisidine] which results in increased expression of MPO protein modified form (PMID 20199096)
